protein TANC
KEGG ortholog K26456
Symbol: TANC

Diseases:
  Intellectual developmental disorder with autism and speech delay (H02371)

Functional classification:
  KEGG Orthology (KO) > Brite Hierarchies > Protein families: signaling and cellular processes > Cytoskeleton proteins
  Cytoskeleton proteins > Eukaryotic cytoskeleton proteins > Microtubules > Tubulin-binding proteins > Others

Genes in model organisms:
  Homo sapiens (human): TANC2, TANC1
  Mus musculus (house mouse): Tanc1, Tanc2
  Drosophila melanogaster (fruit fly): rols
  Rattus norvegicus (rat): Tanc2, Tanc1
  Danio rerio (zebrafish): tanc1b, tanc2b, tanc1a, tanc2a

References:
  Wu D et al. TANC1 methylation as a novel biomarker for the diagnosis of patients with anti-tuberculosis drug-induced liver injury. Sci Rep 11:17423 (2021) doi:10.1038/s41598-021-96869-5
  Stucchi R et al. Regulation of KIF1A-Driven Dense Core Vesicle Transport: Ca(2+)/CaM Controls DCV Binding and Liprin-alpha/TANC2 Recruits DCVs to Postsynaptic Sites. Cell Rep 24:685-700 (2018) doi:10.1016/j.celrep.2018.06.071
